Automatic matches of the figure's words to Homo sapiens gene names (unchecked): PARP1, PARP2, LIG3, PARG

Caption: Single stranded DNA breaks (ssDNA) can be repaired by PARP pathway. PARP inhibitor (PARPi) treatment restrain PARP repairing ssDNA and lead to double-stranded DNA (dsDNA) breaks which then undergo homologous recombination (HR). When coming to DNA repair via HR pathway, BRCA mutated cells are unable to undergo and lead to cell death. Both PARP inhibition and BRCA mutation are needed for cell death. In case of defects of both HR and NHEJ, inhibition of PARP restrains activation of alternative NHEJ (Alt-EJ) which contributes to dsDNA repairment when NHEJ components are missing. With the formation of PARP-DNA complexes PARP trapping may occur restraining DNA replication and transcription. But PARP inhibitors' trapping ability varies significantly.
Paper: Revisiting chemoresistance in ovarian cancer: Mechanism, biomarkers, and precision medicine. Chong Guo, et al. Genes Dis. 2022 May;9(3):668-681. PMC9243319, F1
Pathway figure: Revisiting chemoresistance in ovarian cancer: Mechanism, biomarkers, and precision medicine
